Scutellarein Inhibits LPS-Induced Inflammation through NFKB/MAPKs Signaling Pathway in RAW264.7 Cells
Scutellarein Inhibits LPS-Induced Inflammation through NF-κB/MAPKs Signaling Pathway in RAW264.7 Cells. Min Yeong Park, et al. Molecules. 2022 Jun;27(12):3782. PMC9227861, F5

Summary of pathways in which the SCU effect.
